(1R,10aS)-1,4,10,10a-tetrahydrophenazine-1,6-dicarboxylate (cpd33981) in ModelSEED biochemistry

formula C14H10N2O4, charge -2, mass 270.244; SMILES O=C([O-])c1cccc2c1N=C1CC=C[C@@H](C(=O)[O-])[C@@H]1N2; InChIKey CUYPWOPOBAHCCE-PELKAZGASA-L

MetaCyc CPD-19103; ChEBI 131973

Formed in:
- O2 + (1R,6R)-1,2,5,5a,6,7-hexahydrophenazine-1,6-dicarboxylate => H2O2 + (1R,10aS)-1,4,10,10a-tetrahydrophenazine-1,6-dicarboxylate (rxn47246)
Consumed in:
- O2 + (1R,10aS)-1,4,10,10a-tetrahydrophenazine-1,6-dicarboxylate => H2O2 + (5aS)-5,5a-dihydrophenazine-1,6-dicarboxylate (rxn46104)